E2F6 (E2F transcription factor 6)
Signalling relations curated in SPIKE. Organism: Homo sapiens.

- Member of: E2F transcription repressors (family); E2Fs/E2Fs inhibitors (family)
- Upstream: MIR193A inhibits (-) E2F6 [Kozaki 2008, PMID 18381414]
- Upstream: MIR137 inhibits (-) E2F6. Western blot [Kozaki 2008, PMID 18381414]
- Upstream: E2F1 activates (+) E2F6 by transcription regulation. Generated from Curie catalysis cre941 and reaction (re941) [Calzone 2008, PMID 18319725]
- Downstream: E2F6 activates (+) MYC by transcription regulation. Generated from Curie catalysis cre1009 and reaction () [Calzone 2008, PMID 18319725]
- Downstream: E2F6 inhibits (-) H19 by transcription regulation. Generated from Curie catalysis cre1007 and reaction () [Calzone 2008, PMID 18319725]
- Downstream: E2F6 activates (+) EXOSC8 by transcription regulation. Generated from Curie catalysis cre1006 and reaction () [Calzone 2008, PMID 18319725]
- Downstream: E2F6 activates (+) E2F1 by transcription regulation. Generated from Curie catalysis cre1005 and reaction () [Calzone 2008, PMID 18319725]
- Downstream: E2F6 activates (+) MCM3 by transcription regulation. Generated from Curie catalysis cre1008 and reaction () [Calzone 2008, PMID 18319725]
- Downstream: E2F6 inhibits (-) CDC6 by transcription regulation. Generated from Curie catalysis cre1000 and reaction () [Calzone 2008, PMID 18319725]
- Downstream: E2F6 activates (+) DDX11 by transcription regulation. Generated from Curie catalysis cre1004 and reaction () [Calzone 2008, PMID 18319725]
- Downstream: E2F6 activates (+) CDC25A by transcription regulation. Generated from Curie catalysis cre1001 and reaction () [Calzone 2008, PMID 18319725]
- Downstream: E2F6 inhibits (-) CYCS by transcription regulation. Generated from Curie catalysis cre1003 and reaction () [Calzone 2008, PMID 18319725]
- Downstream: E2F6 activates (+) CHEK2 by transcription regulation. Generated from Curie catalysis cre1002 and reaction () [Calzone 2008, PMID 18319725]
- Downstream: E2F6 activates (+) CCNA2 by transcription regulation. CDTYPE:UNKNOWN_TRANSITION
CELLDESIGNER_TYPE: TRANSCRIPTIONGenerated from Curie catalysis cre997 and reaction (re997) [Calzone 2008, PMID 18319725]
- Downstream: E2F6 activates (+) CDK1 by transcription regulation. CDTYPE:UNKNOWN_TRANSITION
CELLDESIGNER_TYPE: TRANSCRIPTIONGenerated from Curie catalysis cre999 and reaction (re999) [Calzone 2008, PMID 18319725]
- Downstream: E2F6 activates (+) CCNB2 by transcription regulation. CDTYPE:UNKNOWN_TRANSITION
CELLDESIGNER_TYPE: TRANSCRIPTIONGenerated from Curie catalysis cre998 and reaction (re998) [Calzone 2008, PMID 18319725]
- Downstream: E2F6 inhibits (-) PCNA by transcription regulation. Generated from Curie catalysis cre1011 and reaction () [Calzone 2008, PMID 18319725]
- Downstream: E2F6 inhibits (-) POLD3 by transcription regulation. Generated from Curie catalysis cre1010 and reaction () [Calzone 2008, PMID 18319725]
- Downstream: E2F6 inhibits (-) RBBP4 by transcription regulation. Generated from Curie catalysis cre1013 and reaction () [Calzone 2008, PMID 18319725]
- Downstream: E2F6 activates (+) RAD51AP1 by transcription regulation. CDTYPE:UNKNOWN_TRANSITION
CELLDESIGNER_TYPE: TRANSCRIPTIONGenerated from Curie catalysis cre1012 and reaction () [Calzone 2008, PMID 18319725]
- Downstream: E2F6 inhibits (-) RBBP8 by transcription regulation. Generated from Curie catalysis cre1014 and reaction () [Calzone 2008, PMID 18319725] [Oberley 2003, PMID 12909625]
- Downstream: E2F6 inhibits (-) RRM1 by transcription regulation. Generated from Curie catalysis cre1015 and reaction () [Calzone 2008, PMID 18319725]
- Downstream: E2F6 inhibits (-) BRCA1 by transcription regulation. Generated from Curie catalysis cre995 and reaction () [Calzone 2008, PMID 18319725] [Oberley 2003, PMID 12909625]
- Downstream: E2F6 inhibits (-) CBX5 by transcription regulation. Generated from Curie catalysis cre996 and reaction () [Oberley 2003, PMID 12909625] [Calzone 2008, PMID 18319725]
- Downstream: E2F6 inhibits (-) UXT by transcription regulation [Oberley 2003, PMID 12909625]
- Downstream: E2F6 inhibits (-) E2F1 by transcription regulation [Oberley 2003, PMID 12909625] [Yang 2008, PMID 18562691]
- Interacts with: TFDP1 (IP) [PMID 16189514]; TFDP2 (IP) [PMID 16189514]; RYBP (IP) [PMID 11171983, 16189514]; PCGF2 [PMID 11171983]; BMI1 (IP) [PMID 11171983, 16189514]; PCGF6 (IP) [PMID 16189514]; REEP5 [PMID 12004135]